DTDP-L-rhamnose biosynthesis in Neisseria meningitidis serogroup A / serotype 4A (strain DSM 15465 / Z2491)

Class: Carbohydrate biosynthesis

Member: dTDP-glucose 4,6-dehydratase, gene rfbB1 (NMA0189), UniProt Q9S642, EC 4.2.1.46
  dTDP-alpha-D-glucose = dTDP-4-dehydro-6-deoxy-alpha-D-glucose + H2O [RHEA:17221]
  Cofactors: NAD(+)
  Function: Catalyzes the dehydration of dTDP-D-glucose to form dTDP-6-deoxy-D-xylo-4-hexulose via a three-step process involving oxidation, dehydration and reduction.
  Evidence for the pathway: by similarity
